MNXR200439: N-acetyl-beta-D-glucosaminide beta-(1,3)-galactosyltransferase

Reaction: UDP + H(+) + beta-D-Gal-(1->3)-beta-D-GlcNAc-(1->3)-beta-D-Gal-(1->4)-D-Glc = UDP-alpha-D-galactose + 2-acetamido-2-deoxy-beta-D-glucopyranosyl-(1->3)-beta-D-galactopyranosyl-(1->4)-D-glucopyranose
Mass and charge balanced.
Compounds:
- UDP (MNXM1102128; chebi:58223), C9H11N2O12P2, charge -3, SMILES O=C1C=CN([C@@H]2O[C@H](COP(=O)([O-])OP(=O)([O-])[O-])[C@@H](O)[C@H]2O)C(=O)N1
- H(+) (MNXM1; mnx:PROTON), H, charge 1, SMILES [H+]
- beta-D-Gal-(1->3)-beta-D-GlcNAc-(1->3)-beta-D-Gal-(1->4)-D-Glc (MNXM733643; chebi:30248), C26H45NO21, charge 0, SMILES CC(=O)N[C@H]1[C@H](O[C@H]2[C@@H](O)[C@@H](CO)O[C@@H](O[C@H]3[C@H](O)[C@@H](O)C(O)O[C@@H]3CO)[C@@H]2O)O[C@H](CO)[C@@H](O)[C@@H]1O[C@@H]1O[C@H](CO)[C@H](O)[C@H](O)[C@H]1O
- UDP-alpha-D-galactose (MNXM1104754; chebi:66914), C15H22N2O17P2, charge -2, SMILES O=C1C=CN([C@@H]2O[C@H](COP(=O)([O-])OP(=O)([O-])O[C@H]3O[C@H](CO)[C@H](O)[C@H](O)[C@H]3O)[C@@H](O)[C@H]2O)C(=O)N1
- 2-acetamido-2-deoxy-beta-D-glucopyranosyl-(1->3)-beta-D-galactopyranosyl-(1->4)-D-glucopyranose (MNXM1369509; chebi:154925), C20H35NO16, charge 0, SMILES CC(=O)N[C@H]1[C@H](O[C@H]2[C@@H](O)[C@@H](CO)O[C@@H](O[C@H]3[C@H](O)[C@@H](O)C(O)O[C@@H]3CO)[C@@H]2O)O[C@H](CO)[C@@H](O)[C@@H]1O
EC numbers: 2.4.1.86 (N-acetyl-beta-D-glucosaminide beta-(1,3)-galactosyltransferase)

The same reaction in each source database:
- MetaCyc RXN-23975: UDP-alpha-D-galactose + beta-D-GlcNAc-(1->3)-beta-D-Gal-(1->4)-D-Glc => lacto-N-tetraose + UDP + H+
